SEED subsystem: ABC transporter glutamate aspartate (TC 3.A.1.3.4)

Functional roles, each with the reactions it catalyses.

Glutamate Aspartate periplasmic binding protein precursor gltI (TC 3.A.1.3.4)
  H2O [inside] + ATP [inside] + L-Glutamate [outside] => ADP [inside] + Phosphate [inside] + L-Glutamate [inside] + H+ [inside] (rxn05146)
  H2O [inside] + ATP [inside] + L-Aspartate [outside] => ADP [inside] + Phosphate [inside] + L-Aspartate [inside] + H+ [inside] (rxn05152)
Glutamate Aspartate transport ATP-binding protein gltL (TC 3.A.1.3.4)
  H2O [inside] + ATP [inside] + L-Glutamate [outside] => ADP [inside] + Phosphate [inside] + L-Glutamate [inside] + H+ [inside] (rxn05146)
  H2O [inside] + ATP [inside] + L-Aspartate [outside] => ADP [inside] + Phosphate [inside] + L-Aspartate [inside] + H+ [inside] (rxn05152)
Glutamate Aspartate transport system permease protein gltJ (TC 3.A.1.3.4)
  H2O [inside] + ATP [inside] + L-Glutamate [outside] => ADP [inside] + Phosphate [inside] + L-Glutamate [inside] + H+ [inside] (rxn05146)
  H2O [inside] + ATP [inside] + L-Aspartate [outside] => ADP [inside] + Phosphate [inside] + L-Aspartate [inside] + H+ [inside] (rxn05152)
Glutamate Aspartate transport system permease protein gltK (TC 3.A.1.3.4)
  H2O [inside] + ATP [inside] + L-Glutamate [outside] => ADP [inside] + Phosphate [inside] + L-Glutamate [inside] + H+ [inside] (rxn05146)
  H2O [inside] + ATP [inside] + L-Aspartate [outside] => ADP [inside] + Phosphate [inside] + L-Aspartate [inside] + H+ [inside] (rxn05152)

Class: Membrane Transport > ABC transporters